A KEGG ortholog group

Functional classification:
- KEGG Orthology (KO) > Brite Hierarchies > Protein families: genetic information processing > Mitochondrial biogenesis
- Mitochondrial biogenesis > Mitochondrial quality control factors > Mitochondrial respiratory chain complex assembly factors > Complex-III assembly factors

This ortholog is ubiquinol-cytochrome c reductase complex assembly factor 6.
KEGG ortholog K27341
Symbol: UQCC6

Genes in model organisms:
- Homo sapiens (human): UQCC6
- Mus musculus (house mouse): Uqcc6
- Drosophila melanogaster (fruit fly): sloth2
- Rattus norvegicus (rat): Uqcc6
- Danio rerio (zebrafish): uqcc6

References:
- Zhang S et al. Mitochondrial peptide BRAWNIN is essential for vertebrate respiratory complex III assembly. Nat Commun 11:1312 (2020) doi:10.1038/s41467-020-14999-2
